# Ngfr (nerve growth factor receptor)

Organism: Rattus norvegicus
Source: PhosphoSitePlus regulatory sites

Modified sites with a known effect (1):
- Y337 phosphorylation: LKGDGNLySSLPLTK | function: protein degradation; molecular association, regulation | protein binding: CBL (induced) | PMID 15337528

Protein type: Membrane protein, integral; Receptor, misc.
UniProt: P07174
